Organism: Homo sapiens
Source: OmniPath curated transcription factor targets

Targets, with the resources that list them (2):
- ING5 (inhibitor of growth family member 5): TRRUST; PMID 18794358
- MEAF6 (MYST/Esa1 associated factor 6): TRRUST; PMID 18794358

Transcription factor: BRPF1 (bromodomain and PHD finger containing 1)
